MNXR99484: Formate Dehydrogenase(Ferredoxin dependent)

Reaction: CO2 (MNXM13) + Ferredoxin (reduced form 4:2) (MNXM145542) = Ferredoxin (oxidized form 4:2) (MNXM145541) + formate (MNXM39)
Not balanced or not checked.
Compounds:
- CO2 (MNXM13; chebi:16526), CO2, charge 0, SMILES O=C=O
- Ferredoxin (reduced form 4:2) (MNXM145542; biggM:fdxr_42)
- Ferredoxin (oxidized form 4:2) (MNXM145541; biggM:fdxo_42)
- formate (MNXM39; chebi:15740), CHO2, charge -1, SMILES [H]C(=O)[O-]

The same reaction in each source database:
- BiGG FDH7 (Formate Dehydrogenase(Ferredoxin dependent)): Formate + Ferredoxin (oxidized form 4:2) = CO2 CO2 + H+ + Ferredoxin (reduced form 4:2)
